One subsystem of iKS1317 (BioModels BIOMD0000001087), a genome-scale metabolic model of an unnamed organism: 26 reactions and 36 genes.
The model assigns no subsystems; reactions are grouped by the KEGG pathway of their KEGG reaction, so a group may be only a fragment of its pathway.

1. 1-pyrroline-5-carboxylate dehydrogenase, EC 1.2.1.88
   1-Pyrroline-5-carboxylate + 2 H2O + NAD+ -> L-Glutamate + H+ + NADH  (cytoplasm)
   Genes: SCO5520
   Rhea 16420; KEGG R00707; MetaNetX MNXR69175

2. L-alanine transaminase, EC 2.6.1.2
   2-Oxoglutarate + L-Alanine <-> L-Glutamate + Pyruvate  (cytoplasm)
   Genes: 2SCK36.07c or SC2H4.04c
   Rhea 19456; KEGG R00258; MetaNetX MNXR1484

3. aspartate transaminase, EC 2.6.1.1
   2-Oxoglutarate + L-Aspartate <-> L-Glutamate + Oxaloacetate  (cytoplasm)
   Genes: SCO4645 or SCH10.36
   Rhea 21827; KEGG R00355; MetaNetX MNXR2924

4. Glutamate Decarboxylase, EC 4.1.1.15
   L-Glutamate + H+ -> 4-Aminobutanoate + CO2  (cytoplasm)
   Genes: SCO3416
   Rhea 17788; KEGG R00261; MetaNetX MNXR55179

5. 4-aminobutyrate transaminase, EC 2.6.1.19
   4-Aminobutanoate + 2-Oxoglutarate -> L-Glutamate + Succinic semialdehyde  (cytoplasm)
   Genes: gabT or SCO6412 or SCO7034
   Rhea 23355; KEGG R01648; MetaNetX MNXR2445

6. glutamate dehydrogenase (NAD, irreversible), EC 1.4.1.2
   L-Glutamate + H2O + NAD+ -> 2-Oxoglutarate + H+ + NADH + Ammonium  (cytoplasm)
   Genes: SCO2999
   Rhea 15136; KEGG R00243

7. glutamate dehydrogenase (NADP, irreversible), EC 1.4.1.4, 1.4.1.13
   2-Oxoglutarate + H+ + NADPH + Ammonium -> L-Glutamate + H2O + NADP+  (cytoplasm)
   Genes: SCO4683 or SC3C9.12 or gltD or SCO2026
   Rhea 11615; KEGG R00248; MetaNetX MNXR68617

8. glutamine synthetase, EC 6.3.1.2
   ATP + L-Glutamate + Ammonium -> ADP + L-Glutamine + H+ + Phosphate  (cytoplasm)
   Genes: SCO1613 or SCO2198 or SCO2210 or SCO2241 or SCO6962
   Rhea 16172; KEGG R00253; MetaNetX MNXR1379

9. asparagine synthase (glutamine-hydrolysing), EC 6.3.5.4
   L-Aspartate + ATP + L-Glutamine + H2O -> AMP + L-Asparagine + L-Glutamate + H+ + Diphosphate  (cytoplasm)
   Genes: SCF62.12
   Rhea 12231; KEGG R00578; MetaNetX MNXR129

10. L-asparaginase, EC 3.5.1.38
   L-Asparagine + H2O -> L-Aspartate + Ammonium  (cytoplasm)
   Rhea 21019; KEGG R00485; MetaNetX MNXR96056

11. L-aspartate oxidase, EC 1.4.3.16
   L-Aspartate + H2O + O2 -> Hydrogen peroxide + Ammonium + Oxaloacetate  (cytoplasm)
   Genes: SCO3382
   KEGG R00357; MetaNetX MNXR133

12. argininosuccinate synthase, EC 6.3.4.5
   L-Aspartate + ATP + L-Citrulline -> AMP + N(omega)-(L-Arginino)succinate + H+ + Diphosphate  (cytoplasm)
   Genes: SCO7036
   Rhea 10935; KEGG R01954; MetaNetX MNXR2546

13. argininosuccinate lyase, EC 4.3.2.1
   N(omega)-(L-Arginino)succinate <-> L-Arginine + Fumarate  (cytoplasm)
   Genes: SCO1570
   Rhea 24023; KEGG R01086; MetaNetX MNXR55545

14. adenylsuccinate lyase, EC 4.3.2.2
   N6-(1,2-Dicarboxyethyl)-AMP <-> AMP + Fumarate  (cytoplasm)
   Genes: SCO1254
   Rhea 16856; KEGG R01083; MetaNetX MNXR2856

15. adenylosuccinate synthase, EC 6.3.4.4
   L-Aspartate + GTP + IMP -> N6-(1,2-Dicarboxyethyl)-AMP + GDP + 2 H+ + Phosphate  (cytoplasm)
   Genes: SCO3629
   Rhea 15756; KEGG R01135; MetaNetX MNXR69220

16. aspartate carbamoyltransferase, EC 2.1.3.2
   L-Aspartate + Carbamoyl phosphate -> N-Carbamoyl-L-aspartate + H+ + Phosphate  (cytoplasm)
   Genes: pyrB
   Rhea 20016; KEGG R01397; MetaNetX MNXR83103

17. carbamoyl-phosphate synthase (glutamine-hydrolysing), EC 6.3.5.5
   2 ATP + L-Glutamine + H2O + Bicarbonate -> 2 ADP + Carbamoyl phosphate + L-Glutamate + 2 H+ + Phosphate  (cytoplasm)
   Genes: carB and SCO1484
   KEGG R00575; MetaNetX MNXR2542

18. glutamine-fructose-6-phosphate transaminase, EC 2.6.1.16
   D-Fructose 6-phosphate + L-Glutamine -> D-Glucosamine 6-phosphate + L-Glutamate  (cytoplasm)
   Genes: SCO2789 or SCO4740
   Rhea 13240; KEGG R00768; MetaNetX MNXR79233

19. glutaminase, EC 6.3.5.5
   L-Glutamine + H2O -> L-Glutamate + Ammonium  (cytoplasm)
   Genes: SC4G1.15
   Rhea 15892; KEGG R00256; MetaNetX MNXR68618

20. glutamate synthase (NADH2), EC 1.4.1.14
   2-Oxoglutarate + L-Glutamine + H+ + NADH -> 2 L-Glutamate + NAD+  (cytoplasm)
   Genes: SC3C9.12 or (gltD and SCO2026)
   Rhea 13756; KEGG R00093; MetaNetX MNXR1378

21. glutamine phosphoribosyldiphosphate amidotransferase, EC 2.4.2.14
   L-Glutamine + H2O + 5-Phospho-alpha-D-ribose 1-diphosphate -> L-Glutamate + Diphosphate + 5-Phospho-beta-D-ribosylamine  (cytoplasm)
   Genes: SCO4086
   KEGG R01072; MetaNetX MNXR83109

22. glutamate synthase (NADPH), EC 1.4.1.13
   2-Oxoglutarate + L-Glutamine + H+ + NADPH -> 2 L-Glutamate + NADP+  (cytoplasm)
   Genes: SC3C9.12 or (gltD and SCO2026)
   Rhea 15504; KEGG R00114; MetaNetX MNXR69532

23. succinate-semialdehyde dehydrogenase (NADP), EC 1.2.1.16, 1.2.1.79
   H2O + NADP+ + Succinic semialdehyde -> 2 H+ + NADPH + Succinate  (cytoplasm)
   Genes: gabD1 or gabD2 or SCO7035
   Rhea 13216; KEGG R00714; MetaNetX MNXR104541

24. Succinate-semialdehyde dehydrogenase (NAD(P)+), EC 1.2.1.16
   H2O + NAD+ + Succinic semialdehyde -> 2 H+ + NADH + Succinate  (cytoplasm)
   Genes: gabD1 or gabD2 or SCO7035
   KEGG R00713; MetaNetX MNXR82602

25. 4-aminobutyrate aminotransferase, EC 2.6.1.19
   4-Aminobutanoate + Pyruvate -> L-Alanine + Succinic semialdehyde  (cytoplasm)
   Genes: gabT or SCO7034
   Rhea 32266; KEGG R10178; MetaNetX MNXR113544

26. L-alanine dehydrogenase, EC 1.4.1.1
   L-Alanine + H2O + NAD+ -> H+ + NADH + Ammonium + Pyruvate  (cytoplasm)
   Genes: SCI51.13c
   Rhea 18408; KEGG R00396; MetaNetX MNXR95687

Genes: SCI51.13c, 2SCK36.07c, SC2H4.04c, SCF62.12, SCO3382, SCO4645, SCH10.36, gabT, SCO6412, SCO7034, SCO1570, SCO7036, carB, SCO1484, SCO5520, gabD1, gabD2, SCO7035, SCO2789, SCO4740, SCO3416, SCO2999, SCO4683, SC3C9.12, gltD, SCO2026, SC4G1.15, SCO1613, SCO2198, SCO2210, SCO2241, SCO6962, SCO1254, SCO3629, pyrB, SCO4086

Subsystem: Alanine, aspartate and glutamate metabolism